Enzyme: CK
Species: Homo sapiens
Database: iPTMnet

Substrates (phosphorylation sites) (2):
- GDF9 (growth differentiation factor 9): S325 (UniProt); PMID 20067794
- HMGA1 (high mobility group AT-hook 1): S102 (UniProt); S103 (UniProt); PMID 15835918
